Pathway figure: Schematic presentation of Akt-mTOR signaling
Paper: THE PI3K-AKT-mTOR PATHWAY IN INITIATION AND PROGRESSION OF THYROID TUMORS. Motoyasu Saji, et al. Mol Cell Endocrinol. ;321(1):20-28. PMC2849843, F2
Candidate Homo sapiens genes, from OCR of the figure and alias matching: PDK1, TSC1, TSC2, MTOR, RICTOR, RHEB

Caption: Schematic presentation of Akt-mTOR signaling. Akt stimulates mTORC1 and 2 complex activities which leads to downstream signaling as well as both negative (mTORC1) and positive (mTORC2) feedback loops.
